A logical model

Compartments: extracellular; cytosol

Species
- NGF: symbol S_55; in extracellular; fixed. nerve growth factor
- uPAR: symbol S_1; in cytosol; initial 0; levels 0-1. Urokinase plasminogen activator receptor.
- MYC: symbol S_2; in cytosol; initial 0; levels 0-1. Myc proto-oncogene protein Gene: MYC UniProt ID: P01106 Gene ID: 4609
- PI3K: symbol S_3; in cytosol; initial 0; levels 0-1. phosphoinositide 3-kinase
- KLF6: symbol S_4; in cytosol; initial 0; levels 0-1. Krueppel-like factor 6 Gene: KLF6 UniProt ID: Q99612 Gene ID: 1316
- Maff: symbol S_5; in cytosol; initial 0; levels 0-1. Transcription factor MafF Gene: MAFF UniProt ID: Q9ULX9 Gene ID: 23764
- Mapk3k: symbol S_6; in cytosol; initial 0; levels 0-1. Mitogen-activated protein kinase kinase kinase 3 Gene: MAP3K3 UniProt D: Q99759 Gene ID: 4215
- JUND: symbol S_7; in cytosol; initial 0; levels 0-1. Transcription factor jun-D Gene: JUND UniProt ID: P17535 Gene ID: 3727
- RAF: symbol S_8; in cytosol; initial 0; levels 0-1. RAF proto-oncogene serine/threonine-protein kinase Gene: RAF1 UniProt ID: P04049 Gene ID: 5894
- Dusp6: symbol S_9; in cytosol; initial 0; levels 0-1. Dual specificity protein phosphatase 6 Gene: DUSP6 UniProt ID: Q16828 Gene ID: 1848
- Mmp3/10: symbol S_10; in cytosol; initial 0; levels 0-1. UniProt ID: P08254/P09238 Gene: MMP3/MMP10 Stromelysin-1/Stromelysin-2 matrix metallopeptidase 3/matrix metallopeptidase 10 (stromelysin 2) Gene ID: 4314/4319
- P38: symbol S_11; in cytosol; initial 0; levels 0-1. P38 mitogen-activated protein kinases
- ATF2: symbol S_12; in cytosol; initial 0; levels 0-1. Cyclic AMP-dependent transcription factor ATF-2 Gene: ATF2 UniProt ID: P15336 Gene ID: 1386
- Fosl1: symbol S_13; in cytosol; initial 0; levels 0-1. Fos-related antigen 1 Gene: FOSL1 UniProt ID: P15407 Gene ID: 8061
- MKK6: symbol S_14; in cytosol; initial 0; levels 0-1. Dual specificity mitogen-activated protein kinase kinase 6 Gene: MAP2K6 UniProt ID: P52564 Gene ID: 9064
- KLF5: symbol S_15; in cytosol; initial 0; levels 0-1. Krueppel-like factor 5 Gene: KLF5 UniProt ID: Q13887 Gene ID: 688
- FOS: symbol S_16; in cytosol; initial 0; levels 0-1. Proto-oncogene c-Fos Gene: FOS UniProt OD: P01100 Gene ID: 2353
- ETS1: symbol S_17; in cytosol; initial 0; levels 0-1. Protein C-ets-1 Gene: ETS1 UniProt ID: P14921 Gene ID: 2113
- NPYY1: symbol S_18; in cytosol; initial 0; levels 0-1. Neuropeptide Y receptor type 1 Gene: NPY1R UniProt ID: P25929 Gene ID: 4886
- Plasmin: symbol S_19; in cytosol; initial 0; levels 0-1. Plasminogen Gene: PLG UniProt ID: P00747 Gene ID: 5340
- PLC: symbol S_20; in cytosol; initial 0; levels 0-1. phospholipase C
- KLF2: symbol S_21; in cytosol; initial 0; levels 0-1. Krueppel-like factor 2 Gene: KLF2 UniProt ID: Q9Y5W3 Gene ID: 10365
- JUNB: symbol S_22; in cytosol; initial 0; levels 0-1. Transcription factor jun-B Gene: JUNB UniProt ID: P17275 Gene ID: 3726
- SHC: symbol S_23; in cytosol; initial 0; levels 0-1. SHC-transforming protein
- MEKK1: symbol S_24; in cytosol; initial 0; levels 0-1. Mitogen-activated protein kinase kinase 1 Gene: MAP3K1 UniProt ID: Q13233 Gene ID: 4214
- Stat3: symbol S_25; in cytosol; initial 0; levels 0-1. Signal transducer and activator of transcription 3 Gene: STAT3 UniProt ID: P40763 Gene ID: 6774
- PKC: symbol S_26; in cytosol; initial 0; levels 0-1. protein kinase C
- AKT: symbol S_27; in cytosol; initial 0; levels 0-1. protein kinase B
- MSK1/2: symbol S_28; in cytosol; initial 0; levels 0-1. Ribosomal protein S6 kinase alpha-5/Ribosomal protein S6 kinase alpha-4 Gene: RPS6KA5/RPS6KA4 UniProt ID: O75582/O75676 Gene ID: 9252/8986
- MEKK4: symbol S_29; in cytosol; initial 0; levels 0-1. Mitogen-activated protein kinase kinase 4 Gene: MAP3K4 UniProt ID: Q9Y6R4 Gene ID: 4216
- Npy: symbol S_30; in cytosol; initial 0; levels 0-1. Pro-neuropeptide Y Gene: NPY UniProt ID: P01303 Gene ID: 4852
- ERK: symbol S_31; in cytosol; initial 0; levels 0-1. extracellular signal-regulated kinase
- RAS: symbol S_32; in cytosol; initial 0; levels 0-1. GTPase Ras
- P53: symbol S_33; in cytosol; initial 0; levels 0-1. Cellular tumor antigen p53 Gene: TP53 UniProt ID: P04637 Gene ID: 7157
- MEK: symbol S_34; in cytosol; initial 0; levels 0-1. mitogen-activated protein kinase kinase Gene: MAP2K1 UniProt ID: Q02750 Gene ID: 5604
- RAP1: symbol S_35; in cytosol; initial 0; levels 0-1. Telomeric repeat-binding factor 2-interacting protein 1 Gene: TERF2IP UniProt ID: Q9NYB0 Gene ID: 54386
- MKK7: symbol S_36; in cytosol; initial 0; levels 0-1. Dual specificity mitogen-activated protein kinase kinase 7 Gene: MAP2K7 UniProt ID: O14733 Gene ID: 6885
- uPA/PLAT: symbol S_37; in cytosol; initial 0; levels 0-1. Urokinase plasminogen activator/Tissue-type plasminogen activator Gene: PLAU/PLAT UniProt ID: P00749/P00750 Gene ID: 5328/5327
- ZFP36: symbol S_38; in cytosol; initial 0; levels 0-1. Tristetraprolin Gene: ZFP36 UniProt ID: P26651 Gene ID: 7538
- Ca2+: symbol S_39; in cytosol; initial 0; levels 0-1. Calcium ion
- ECM: symbol S_40; in cytosol; initial 0; levels 0-1. extracellular matrix
- Itga1: symbol S_41; in cytosol; initial 0; levels 0-1. Integrin, Alpha 1 Gene: ITGA1 UniProt ID: P56199 Gene ID: 3672
- FRS2: symbol S_42; in cytosol; initial 0; levels 0-1. Fibroblast growth factor receptor substrate 2 Gene: FRS2 UniProt ID: Q8WU20 Gene ID: 10818 Gene ID: 10818
- AP1: symbol S_43; in cytosol; initial 0; levels 0-1. Activator Protein-1 AP1 is a general term for a dimeric transcription factor composed of Jun, Fos, or ATF.
- ARC: symbol S_44; in cytosol; initial 0; levels 0-1. Activity-regulated cytoskeleton-associated protein Gene: ARC UniProt ID: Q7LC44 Gene ID: 23237
- BTG2: symbol S_45; in cytosol; initial 0; levels 0-1. BTG Family Member 2 Gene: BTG2 UniProt ID: P78543 Gene ID: 7832
- C3G: symbol S_46; in cytosol; initial 0; levels 0-1. Rap guanine nucleotide exchange factor 1 Gene: RAPGEF1 UniProt ID: Q13905 Gene ID: 2889
- FAK: symbol S_47; in cytosol; initial 0; levels 0-1. Focal adhesion kinase 1 Gene: PTK2 UniProt ID: Q05397 Gene ID: 5747
- CITED2: symbol S_48; in cytosol; initial 0; levels 0-1. Cbp/p300-interacting transactivator 2 Gene: CITED2 UniProt ID: Q99967 Gene ID: 10370
- Egr1: symbol S_49; in cytosol; initial 0; levels 0-1. Gene: EGR1 Early growth response protein 1 UniProt ID: P18146 Gene ID: 1958
- KLF10: symbol S_50; in cytosol; initial 0; levels 0-1. Krueppel-like factor 10 Gene: KLF10 UniProt ID: Q13118 Gene ID: 7071
- JNK: symbol S_51; in cytosol; initial 0; levels 0-1. c-Jun N-terminal kinase
- G(i/o): symbol S_52; in cytosol; initial 0; levels 0-1. Family of heterotrimeric G-proteins
- RSK: symbol S_53; in cytosol; initial 0; levels 0-1. ribosomal s6 kinase
- SRF: symbol S_54; in cytosol; initial 0; levels 0-1. Serum response factor Gene: SRF UniProt ID: P11831 Gene ID: 6722
- DAG: symbol S_56; in cytosol; initial 0; levels 0-1. diacylglycerol
- KLF4: symbol S_57; in cytosol; initial 0; levels 0-1. Krueppel-like factor 4 Gene: KLF4 UniProt ID: O43474 Gene ID: 9314
- CREB: symbol S_58; in cytosol; initial 0; levels 0-1. Cyclic AMP-responsive element-binding protein Gene: CREB1 UniProt ID: P16220 Gene ID: 1385
- GRB2: symbol S_59; in cytosol; initial 0; levels 0-1. Growth factor receptor-bound protein 2 Gene: GRB2 UniProt ID: P62993 Gene ID: 2885
- RAC1: symbol S_60; in cytosol; initial 0; levels 0-1. Ras-related C3 botulinum toxin substrate 1 Gene: RAC1 UniProt ID: P63000 Gene ID: 5879
- TrkA: symbol S_61; in cytosol; initial 0; levels 0-1. tyrosine kinase receptor A Gene: NTRK1 UniProt ID: P04629 Gene ID: 4914
- SOS: symbol S_62; in cytosol; initial 0; levels 0-1. Son of sevenless Gene: SOS1 UniProt ID: Q07889 Gene ID: 6654

Logical rules
- uPAR: level 1 if S_43 = 1; otherwise 0
   inputs: AP1 (activates)
   AP1 activates uPAR.
- MYC: level 1 if S_31 = 1 or S_51 = 1 or S_27 = 1; otherwise 0
   inputs: ERK (activates), JNK (activates), AKT (activates)
   AKT activates MYC. ERK activates MYC. JNK activates MYC.
- PI3K: level 1 if S_61 = 1; otherwise 0
   inputs: TrkA (activates)
   TrkA activates PI3K.
- KLF6: level 1 if S_51 = 1 or S_33 = 1; otherwise 0
   inputs: JNK (activates), P53 (activates)
   P53 activates KLF6. JNK activates KLF6.
- Maff: level 1 if S_12 = 1 or S_31 = 1 or S_51 = 1; otherwise 0
   inputs: ERK (activates), JNK (activates), ATF2 (activates)
   ATF2 actvivates Maff. ERK activates Maff. JNK activates Maff.
- Mapk3k: level 1 if S_29 = 1; otherwise 0
   inputs: MEKK4 (activates)
   MEKK4 activates Mapk3k.
- JUND: level 1 if S_31 = 1 or S_51 = 1; otherwise 0
   inputs: ERK (activates), JNK (activates)
   ERK activates JUND. JNK activates JUND.
- RAF: level 1 if S_26 = 1 or S_32 = 1; otherwise 0
   inputs: RAS (activates), PKC (activates)
   RAS activates RAF. PKC activates RAF.
- Dusp6: level 1 if S_17 = 1; otherwise 0
   inputs: ETS1 (activates)
   ETS1 activates Dusp6.
- Mmp3/10: level 1 if S_19 = 1; otherwise 0
   inputs: Plasmin (activates)
   Plasmin activates Mmp3/10.
- P38: level 1 if S_6 = 1 or S_14 = 1; otherwise 0
   inputs: Mapk3k (activates), MKK6 (activates)
   MKK6 activates P38. Mapk3k activates P38.
- ATF2: level 1 if S_31 = 1 or S_11 = 1 or S_51 = 1; otherwise 0
   inputs: P38 (activates), ERK (activates), JNK (activates)
   JNK activates ATF2. ERK activates ATF2. P38 activates ATF2.
- Fosl1: level 1 if S_31 = 1 or S_51 = 1 or S_27 = 1; otherwise 0
   inputs: ERK (activates), JNK (activates), AKT (activates)
   JNK activates Fosl1. ERK activates Fosl1. AKT activates Fosl1.
- MKK6: level 1 if S_29 = 1; otherwise 0
   inputs: MEKK4 (activates)
   MEKK4 activates MEKK6.
- KLF5: level 1 if S_31 = 1 or S_33 = 1 or S_27 = 1; otherwise 0
   inputs: ERK (activates), P53 (activates), AKT (activates)
   AKT activates KLF5. ERK activates KLF5. P53 activates KKLF5.
- FOS: level 1 if S_51 = 1 or S_27 = 1 or S_31 = 1; otherwise 0
   inputs: ERK (activates), JNK (activates), AKT (activates)
   AKT activates FOS. ERK activates FOS. JNK activates FOS.
- ETS1: level 1 if S_31 = 1 or S_51 = 1; otherwise 0
   inputs: ERK (activates), JNK (activates)
   JNK activates ETS1. ERK activates ETS1.
- NPYY1: level 1 if S_30 = 1; otherwise 0
   inputs: Npy (activates)
   Npy activates NPYY1.
- Plasmin: level 1 if S_37 = 1; otherwise 0
   inputs: uPA/PLAT (activates)
   uPA/PLAT activates Plasmin.
- PLC: level 1 if S_52 = 1 or S_61 = 1; otherwise 0
   inputs: TrkA (activates), G(i/o) (activates)
   TrkA activates PLC. G(i/o) activates PLC.
- KLF2: level 1 if S_31 = 1 or S_51 = 1 or S_27 = 1; otherwise 0
   inputs: ERK (activates), JNK (activates), AKT (activates)
   ERK activates KLF2. AKT activates KLF2. JNK activates KLF2.
- JUNB: level 1 if S_31 = 1 or S_51 = 1 or S_27 = 1; otherwise 0
   inputs: ERK (activates), JNK (activates), AKT (activates)
   AKT activates JUNB. ERK activates JUNB. JNK activates JUNB.
- SHC: level 1 if S_61 = 1 or S_47 = 1; otherwise 0
   inputs: TrkA (activates), FAK (activates)
   FAK activates SHC. TrkA activates SHC.
- MEKK1: level 1 if S_60 = 1; otherwise 0
   inputs: RAC1 (activates)
   RAC1 activates MEKK1.
- Stat3: level 1 if S_31 = 1 or S_51 = 1; otherwise 0
   inputs: ERK (activates), JNK (activates)
   ERK activates Stat3. JNK activates Stat3.
- PKC: level 1 if S_39 = 1 or S_56 = 1; otherwise 0
   inputs: Ca2+ (activates), DAG (activates)
   Ca2+ activates PKC. DAG activates PKC.
- AKT: level 1 if S_3 = 1; otherwise 0
   inputs: PI3K (activates)
   PI3K activates AKT.
- MSK1/2: level 1 if S_31 = 1 or S_11 = 1; otherwise 0
   inputs: P38 (activates), ERK (activates)
   ERK activates MSK1/2. P38 activates MSK1/2.
- MEKK4: level 1 if S_60 = 1; otherwise 0
   inputs: RAC1 (activates)
   RAC1 activates MEKK4.
- Npy: level 1 if S_43 = 1; otherwise 0
   inputs: AP1 (activates)
   AP1 activates Npy.
- ERK: level 1 if S_34 = 1; otherwise 0
   inputs: MEK (activates)
   MEK activates ERK.
- RAS: level 1 if S_62 = 1; otherwise 0
   inputs: SOS (activates)
   SOS activates RAS.
- P53: level 1 if S_27 = 1 or S_31 = 1 or S_51 = 1; otherwise 0
   inputs: ERK (activates), JNK (activates), AKT (activates)
   ERK activates P53. AKT activates P53. JNK activates P53.
- MEK: level 1 if S_8 = 1 or S_24 = 1; otherwise 0
   inputs: RAF (activates), MEKK1 (activates)
   RAF activates MEK. MEKK1 activates MEK.
- RAP1: level 1 if S_46 = 1; otherwise 0
   inputs: C3G (activates)
   C3G activates RAP1.
- MKK7: level 1 if S_24 = 1; otherwise 0
   inputs: MEKK1 (activates)
   MEKK1 activates MKK7.
- uPA/PLAT: level 1 if S_1 = 1; otherwise 0
   inputs: uPAR (activates)
   uPAR activates uPA/PLAT.
- ZFP36: level 1 if S_31 = 1 or S_51 = 1; otherwise 0
   inputs: ERK (activates), JNK (activates)
   JNK activates ZFP36. ERK activates ZFP36.
- Ca2+: level 1 if S_20 = 1; otherwise 0
   inputs: PLC (activates)
   PLC activates Ca2+.
- ECM: level 1 if S_10 = 1; otherwise 0
   inputs: Mmp3/10 (activates)
   Mmp3/10 activates ECM.
- Itga1: level 1 if S_40 = 1; otherwise 0
   inputs: ECM (activates)
   ECM activates Itga1.
- FRS2: level 1 if S_61 = 1; otherwise 0
   inputs: TrkA (activates)
   TrkA activates FRS2.
- AP1: level 1 if S_7 = 1 or S_13 = 1 or S_22 = 1 or S_16 = 1; otherwise 0
   inputs: JUND (activates), JUNB (activates), Fosl1 (activates), FOS (activates)
   Fosl1 activates AP1. FOS activates AP1. JUNB activates AP1. JUND activates AP1.
- ARC: level 1 if S_58 = 1 or S_49 = 1; otherwise 0
   inputs: CREB (activates), Egr1 (activates)
   CREB activates ARC. Egr1 activates ARC.
- BTG2: level 1 if S_27 = 1 or S_51 = 1; otherwise 0
   inputs: JNK (activates), AKT (activates)
   AKT activates BTG2. JNK activates BTG2.
- C3G: level 1 if S_42 = 1; otherwise 0
   inputs: FRS2 (activates)
   FRS2 activates C3G.
- FAK: level 1 if S_41 = 1 or S_35 = 1; otherwise 0
   inputs: RAP1 (activates), Itga1 (activates)
   RAP1 activates FAK. Itga1 activates FAK.
- CITED2: level 1 if S_33 = 1 or S_58 = 1 or S_31 = 1; otherwise 0
   inputs: CREB (activates), ERK (activates), P53 (activates)
   ERK activates CITED2. CREB activates CITED2. P53 activates CITED2.
- Egr1: level 1 if S_27 = 1 or S_51 = 1 or S_31 = 1; otherwise 0
   inputs: ERK (activates), JNK (activates), AKT (activates)
   JNK activates Egr1. AKT activates Egr1. ERK activates Egr1.
- KLF10: level 1 if S_31 = 1 or S_27 = 1 or S_51 = 1; otherwise 0
   inputs: ERK (activates), JNK (activates), AKT (activates)
   AKT activates KLF10. ERK activates KLF10. JNK activates KLF10.
- JNK: level 1 if S_29 = 1 or S_36 = 1; otherwise 0
   inputs: MEKK4 (activates), MKK7 (activates)
   MEKK4 activates JNK. MEKK7 activates JNK.
- G(i/o): level 1 if S_18 = 1; otherwise 0
   inputs: NPYY1 (activates)
   NPYY1 activates G(i/o).
- RSK: level 1 if S_31 = 1; otherwise 0
   inputs: ERK (activates)
   ERK activates RSK.
- SRF: level 1 if S_53 = 1; otherwise 0
   inputs: RSK (activates)
   RSK activates SRF.
- DAG: level 1 if S_20 = 1; otherwise 0
   inputs: PLC (activates)
   PLC activates DAG.
- KLF4: level 1 if S_27 = 1 or S_51 = 1 or S_31 = 1; otherwise 0
   inputs: ERK (activates), JNK (activates), AKT (activates)
   ERK activates KLF4. AKT activates KLF4. JNK activates KLF4.
- CREB: level 1 if S_28 = 1 or S_27 = 1 or S_53 = 1; otherwise 0
   inputs: RSK (activates), MSK1/2 (activates), AKT (activates)
   RSK activates CREB. MSK1/2 activates CREB. AKT activates CREB.
- GRB2: level 1 if S_23 = 1; otherwise 0
   inputs: SHC (activates)
   SHC activates GRB2.
- RAC1: level 1 if S_32 = 1; otherwise 0
   inputs: RAS (activates)
   RAS activates RAC1.
- TrkA: level 1 if S_55 = 1; otherwise 0
   inputs: NGF (activates)
   NGF binds to TrkA.
- SOS: level 1 if S_59 = 1; otherwise 0
   inputs: GRB2 (activates)
   GRB2 activates SOS.

This is PC12 Cell Differentiation (SBML model, repository KevinJChen/cellcollective).

Publication: PMID 27148350

The nerve growth factor NGF has been shown to cause cell fate decisions toward either differentiation or proliferation depending on the relative activity of downstream pERK, pAKT, or pJNK signaling. However, how these protein signals are translated into and fed back from transcriptional activity to complete cellular differentiation over a time span of hours to days is still an open question. Comparing the time-resolved transcriptome response of NGF- or EGF-stimulated PC12 cells over 24 h in combination with protein and phenotype data we inferred a dynamic Boolean model capturing the temporal sequence of protein signaling, transcriptional response and subsequent autocrine feedback. Network topology was optimized by fitting the model to time-resolved transcriptome data under MEK, PI3K, or JNK inhibition. The integrated model confirmed the parallel use of MAPK/ERK, PI3K/AKT, and JNK/JUN for PC12 cell differentiation. Redundancy of cell signaling is demonstrated from the inhibition of the different MAPK pathways. As suggested in silico and confirmed in vitro, differentiation was substantially suppressed under JNK inhibition, yet delayed only under MEK/ERK inhibition. Most importantly, we found that positive transcriptional feedback induces bistability in the cell fate switch. De novo gene expression was necessary to activate autocrine feedback that caused Urokinase-Type Plasminogen Activator (uPA) Receptor signaling to perpetuate the MAPK activity, finally resulting in the expression of late, differentiation related genes. Thus, the cellular decision toward differentiation depends on the establishment of a transcriptome-induced positive feedback between protein signaling and gene expression thereby constituting a robust control between proliferation and differentiation.